Pathway: ethanol degradation
Organism: Vibrio cholerae serotype O1 (strain ATCC 39315 / El Tor Inaba N16961)

Class: Alcohol metabolism

Sub-pathway: acetate from ethanol
Step 2 of 2: Aldehyde dehydrogenase, gene aldA (VC_0819), UniProt P0C6D7, EC 1.2.1.3
  an aldehyde + NAD(+) + H2O = a carboxylate + NADH + 2 H(+) [RHEA:16185]
  Function: May be involved in V.cholerae virulence, as its expression is under the control of ToxR, a transcriptional activator of several genes associated with virulence.
